Larocque2014 - Metabolic reconstruction of Clostridium difficile pathogenic strain 630 (iMLTC806cdf) (BioModels MODEL1409240004): Secretion
Organism: Clostridioides difficile 630
116 reactions.

Boundary reactions, extracellular, leaves the system: Na+; glycerol; trimethylamine; riboflavin; deoxycytidine; N-acetyl-beta-D-glucosamine; H+; 2-Methylbutyric acid; CO2; CDP-glycerol; UDP-N-acetylglucosamine-enolpyruvate; Co2+; galactitol; 2-dehydro-3-deoxy-D-gluconate; nitrite; glycine; sucrose; ethanol; sn-glycerol-3-phosphate; L-lysine; L-proline; cytosine; D-ribose; L-valine; diacetylchitobiose; 4-aminobenzoate; acetate; Isovalerate; Ca2+; hypoxanthine; L-methionine; L-tryptophan; Acetamide; L-arabinose; D-gluconate; L-alanine; L-leucine; (4S)-4,5-dihydroxypentan-2,3-dione; uridine; 2-O-(6-phospho-alpha-D-mannosyl)-D-glycerate; adenosine; L-isoleucine; dethiobiotin; nicotinate; L-glutamine; esculin; D-methionine; spermidine; xanthine; putrescine; thymidine; ammonia; D-fructose; thiamin; cob(I)alamin; formate; Fe2+; sulfite; 4-aminobenzoate-glutamate; L-fuculose; choline; (S)-malate; chorismate; bicarbonate; maltose; phosphonate; H2; biotin; D-xylose; (R)-pantothenate; 2,3-dihydroxybenzoate; L-threonine; ethanolamine; deoxyadenosine; isobutyric acid; glycine betaine; 5-aminopentanoate; alpha-D-mannose; (2-aminoethyl)phosphonate; L-glutamate; L-aspartate; L-cysteine; esculetin; N-acetylneuraminate; uracil; L-tyrosine; Hydroxylamine; (R)-mevalonate; phosphate; raffinose; H2O; L-histidine; Zn2+; Mg2+; 4-methylphenol; K+; L-arginine; mannitol; beta-D-galactose; nitrate; tagatose; trehalose; inosine; acetone; L-phenylalanine; 2,3-diaminopropanoate; nicotinamide; beta-D-glucose; pyridoxine; cellobiose; isobutanol; L-asparagine; Isocaproate; D-sorbitol; L-serine; alpha-D-glucose.